mvk-1, Protein MVK-1 (Caenorhabditis elegans)
=============================================

Lipid-related gene in the LIPID MAPS Proteome Database (LMP007785). Gene ID 175863. UniProt Q9N4Z7, Q65XX9, Q65XX8.

Synonyms: CELE_Y42G9A.4
Similarity: Belongs to the GHMP kinase family.
GO function: ATP binding (IEA); mevalonate kinase activity (IEA)
GO process: isoprenoid biosynthetic process (IEA)
GO component: cytosol (IDA)
Domains: GHMP kinase N-terminal domain; GHMP kinase, C-terminal domain; Mevalonate kinase; Mevalonate/galactokinase; Ribosomal protein S5 domain 2-type fold; Ribosomal protein S5 domain 2-type fold, subgroup